Ethylmaleimide
Cavia, Comparative Toxicogenomics Database, MeSH D005033

Ethylmaleimide results in decreased activity of protein:
- CRYZ (PMID 1370456)

Interactions in context:
- NADP inhibits the reaction [Ethylmaleimide results in decreased activity of CRYZ protein] (PMID 1370456)
